Malonyl-CoA biosynthesis in Yersinia enterocolitica serotype O:8 / biotype 1B (strain NCTC 13174 / 8081)

Class: Lipid metabolism

Sub-pathway: malonyl-CoA from acetyl-CoA
Step 1 of 1: Acetyl-coenzyme A carboxylase carboxyl transferase subunit alpha, gene accA (YE3268), UniProt A1JP64, EC 2.1.3.15
  N(6)-carboxybiotinyl-L-lysyl-[protein] + acetyl-CoA = N(6)-biotinyl-L-lysyl-[protein] + malonyl-CoA [RHEA:54728]
  Location: Cytoplasm
  Evidence for the pathway: by sequence model
Step 1 of 1: Acetyl-coenzyme A carboxylase carboxyl transferase subunit beta, gene accD (YE1311), UniProt A1JL77, EC 2.1.3.15
  N(6)-carboxybiotinyl-L-lysyl-[protein] + acetyl-CoA = N(6)-biotinyl-L-lysyl-[protein] + malonyl-CoA [RHEA:54728]
  Cofactors: Zn(2+)
  Location: Cytoplasm
  Function: Component of the acetyl coenzyme A carboxylase (ACC) complex. Biotin carboxylase (BC) catalyzes the carboxylation of biotin on its carrier protein (BCCP) and then the CO(2) group is transferred by the transcarboxylase to acetyl-CoA to form malonyl-CoA.
  Evidence for the pathway: by sequence model
